Candidate Homo sapiens genes, from OCR of the figure and alias matching: PTEN, MDM2, TP53, WRN, ROS1

Caption: Hypothesis of Apatinib acquired drug‐ resistance mechanism caused by WRN point mutation. It is known that Apatinib inhabits the mutations of ALK and Pten, which activates the PI3K pathway, thus induced the apoptosis of tumor: we put forward a hypothesis, the binding rate of RQC structural domain in WRN gene and TP53 increased, which leads to the inactivation of TP53 again, then the apoptosis of tumor cell is controlled and the growth of tumor is promoted, thus the drug resistance appears, which is the unknown part., Known; , Unknown.
Paper: Rare case of apatinib acquired resistance induced by point mutation of WRN p.V697F through activation of the PI3K/AKT apoptosis‐inhibiting pathway. Ruofei Yu, et al. Thorac Cancer. 2021 Jan;12(1):128-132. PMC7779201, F3
Pathway figure: Hypothesis of Apatinib acquired drug‐ resistance mechanism caused by WRN point mutation
